T Cell Receptor Signaling Pathway
Source: PathBank, through Pathway Commons. Organism: Homo sapiens.
These relations were computed from reaction records, so a cited paper may support only one of the underlying steps.

Network:
- calcium(2+) affects PRKCA, PRKCB.
- Found in complexes with one another: CD247, CD3D, CD3E, CD3G, TRAC, TRBC1 [PMID 12040176, 14681455, 15343367, 16418397, 23348415, 28920588 and 3 more].
- Found in complexes with one another: NFATC1, NFATC2, NFATC3, NFATC4.
- Found in complexes with one another: NFKB1, NFKBIA, RELA, UBC [PMID 9135156, 9556555, 9738011, 9751059, 11973130, 12620219 and 6 more].
- Found in complexes with one another: CALM1, CALM2, CALM3.
- Found in complexes with one another: PIK3CA, PIK3CG, PIK3R1 [PMID 10372961, 10508235, 11114738, 13678960, 14681455, 15689573 and 7 more].
- Found in complexes with one another: PPP3CA, PPP3CB, PPP3CC [PMID 12809556].
- Found in complexes with one another: PRKCA, PRKCB.
- Each of CALM1, CALM2, CALM3 interacts with PPP3CA, PPP3CC [PMID 33961781, 35271311]; PPP3CB [PMID 27880917, 33961781, 35271311].
- CD247 interacts with FYN [PMID 1454062, 1530920, 8647168]; LCK [PMID 8626561, 9047237, 14523017, 16461343, 24463463, 26390156]; ZAP70 [PMID 7509083, 7528772, 7737297, 8366117, 8647168, 8648092 and 16 more].
- CD3D interacts with FYN [PMID 8647168]; LCK; ZAP70 [PMID 8647168, 30863395].
- CD3E interacts with FYN; LCK [PMID 11855827, 14523017]; ZAP70 [PMID 7528772, 7761456, 8366117, 8647168, 8906806, 11855827].
- CD3G interacts with FYN [PMID 16888650]; LCK; ZAP70 [PMID 8647168, 30863395].
- ELK1 interacts with MAPK3 [PMID 8208531, 8586671, 9020136, 9130707, 9155018, 9235954 and 10 more].
- FOS interacts with MAPK3 [PMID 16123044].
- FYN interacts with TRAC, TRBC1; VAV1 [PMID 9822663, 11262396].
- GRB2 interacts with LAT [PMID 7544353, 8063801, 9489702, 10469124, 10811803, 11368773 and 4 more].
- HRAS interacts with PIK3CA [PMID 8665852, 9150145, 10783161, 11313862, 14724584, 24412244]; PIK3CG [PMID 11136978]; PIK3R1 [PMID 9150145, 10212255, 11313862, 15021914, 17540175, 20080631 and 2 more]; RAF1 [PMID 7523381, 7862125, 7969158, 8332187, 8332195, 8530446 and 49 more]; RASGRP1 [PMID 9582122].
- JUN interacts with MAPK8 [PMID 7527398, 8001819, 8137421, 8586671, 8621542, 8654373 and 78 more].
- LAT interacts with PLCG1 [PMID 7544353, 9489702, 9729044, 10811803, 11368773, 15696170 and 4 more]; SHC1; SOS1 [PMID 16906159]; ZAP70 [PMID 11368773, 12186560, 16906159, 23514740].
- LCK interacts with TRAC, TRBC1.
- MAP2K1 interacts with MAPK3 [PMID 8226933, 8626767, 9006895, 9733512, 10748187, 11134045 and 4 more]; RAF1 [PMID 1326789, 7527398, 8413257, 8621729, 9311917, 9677429 and 28 more].
- MAP2K4 interacts with MAP3K1 [PMID 9808624, 10713157, 10969079, 12228228, 14500727, 14581471 and 5 more]; MAPK8 [PMID 9162092, 9661668, 9808624, 10713157, 11279118, 11707464 and 10 more].
- MAP3K1 interacts with RAC1 [PMID 9305638].
- MAPK3 interacts with PTPN7 [PMID 10206983, 10559944, 10702794, 12413699, 27880917].
- NFATC1 interacts with PPP3CA [PMID 23468591, 24954618, 28514442, 33961781]; PPP3CB; PPP3CC [PMID 26186194, 28514442, 33961781].
- NFATC2 interacts with PPP3CA [PMID 24954618]; PPP3CB [PMID 8631904, 9660947]; PPP3CC.
- NFATC3 interacts with PPP3CA, PPP3CB, PPP3CC.
- NFATC4 interacts with PPP3CA, PPP3CC [PMID 26186194, 28514442, 33961781]; PPP3CB.
- NFKB1 interacts with PRKCA, PRKCB.
- NFKBIA interacts with PRKCA [PMID 10398585]; PRKCB.
- Each of PIK3CA, PIK3CG interacts with VAV1.
- PIK3R1 interacts with VAV1 [PMID 7528218, 9162069, 9489702, 9891995, 15536084, 17050525].
- PRKCA interacts with RELA; UBC [PMID 18566587].
- PRKCB interacts with RELA; UBC [PMID 31980649].
- RAC1 interacts with VAV1 [PMID 10727406, 11287617, 16397238, 17145773, 18511940, 32203420].
- RASGRP1 interacts with SOS1.
- TRAC interacts with ZAP70.
- TRBC1 interacts with ZAP70 [PMID 30863395].
- VAV1 interacts with ZAP70 [PMID 7798261, 8530437, 9151714, 10221598].

Genes (47): CALM1, CALM2, CALM3, CD247, CD3D, CD3E, CD3G, ELK1, FOS, FYN, GRB2, HRAS, JUN, LAT, LCK, MAP2K1, MAP2K4, MAP3K1, MAPK3, MAPK8, NFATC1, NFATC2, NFATC3, NFATC4, NFKB1, NFKBIA, PIK3CA, PIK3CG, PIK3R1, PLCG1, PPP3CA, PPP3CB, PPP3CC, PRKCA, PRKCB, PTPN7, RAC1, RAF1, RASGRP1, RELA, SHC1, SOS1, TRAC, TRBC1, UBC, VAV1, ZAP70
Small molecules (1): calcium(2+)